Pathway figure: Part of the metabolism of M
Paper: Production of 2-Hydroxyisobutyric Acid from Methanol by Methylobacterium extorquens AM1 Expressing (R)-3-Hydroxybutyryl Coenzyme A-Isomerizing Enzymes. Maria-Teresa Rohde, et al. Appl Environ Microbiol. 2017 Feb 1;83(3):e02622-16. PMC5244315, F2

Caption: Part of the metabolism of M. extorquens AM1, including the oxidation of methanol, the serine cycle, and the ethylmalonyl-CoA (EMC) pathway overlapping the PHB pathway. The conversion of (R)-3-hydroxybutyryl-CoA into PHB or 2-hydroxyisobutyryl-CoA by heterologously expressed (R)-3-hydroxybutyryl-CoA-specific coenzyme B12-dependent mutase is indicated. MxaF, methanol dehydrogenase; H4F, tetrahydrofolate; H4MPT, tetrahydromethanopterin; MtdB, methylene-H4MPT dehydrogenase; MtdA, methylene-H4F dehydrogenase; FDH, formate dehydrogenase; GlyA, serine hydroxymethyl transferase; PhaA, beta-ketothiolase; PhaB, acetoacetyl-CoA reductase; CroR, crotonase; ECM, ethylmalonyl-CoA mutase; MCM, methylmalonyl-CoA mutase; PhaC, PHB synthase; RcmAB, (R)-3-hydroxybutyryl-CoA-specific mutase; MeaH, G protein chaperone associated with RcmAB; TCC, tricarboxylic acid cycle; QH2, reduced quinone; cyt c (red), reduced cytochrome c.
